MNXR194740: reaction in the MetaNetX namespace

Reaction: 1-Deoxy-1-morpholinofructose (MNXM1133005) + ATP (MNXM3) = 1-Deoxy-1-morpholinofructose 6-phosphate (MNXM1137173) + ADP (MNXM40333)
Not balanced or not checked.
EC numbers: 2.7.1

The same reaction in each source database:
- SABIO-RK 15273: ATP + 1-Deoxy-1-morpholinofructose = ADP + 1-Deoxy-1-morpholinofructose 6-phosphate
